Pathway: malonyl-CoA biosynthesis
Organism: Clostridium botulinum (strain Hall / ATCC 3502 / NCTC 13319 / Type A)

Class: Lipid metabolism

Sub-pathway: malonyl-CoA from acetyl-CoA
Step 1 of 1: Acetyl-coenzyme A carboxylase carboxyl transferase subunit beta, gene accD (CBO3595), UniProt A5I7W9, EC 2.1.3.15
  N(6)-carboxybiotinyl-L-lysyl-[protein] + acetyl-CoA = N(6)-biotinyl-L-lysyl-[protein] + malonyl-CoA [RHEA:54728]
  Cofactors: Zn(2+)
  Location: Cytoplasm
  Evidence for the pathway: by sequence model
